Pathway figure: Comparative Mini-Review on Transition Metal Oxides Applied for the Selective Catalytic Ammonia Oxidation (NH3-SCO)
Paper: A Comparative Mini-Review on Transition Metal Oxides Applied for the Selective Catalytic Ammonia Oxidation (NH3-SCO). Magdalena Jabłońska, et al. Materials (Basel). 2022 Jul;15(14):4770. PMC9321034, F7a

Caption: (a) Relationship of activity-adsorption-structure and reaction pathway over Cu-Ce-Zr prepared via different synthesis routes; SOL—citric acid sol-gel method; HP—homogeneous precipitation, IW— incipient wetness impregnation. Reprinted from [] with permission from Elsevier; (b) NH3-SCO oxidation over CuO-CeO2. Reprinted from [] with permission from Elsevier.
